One subsystem of Feist2014 - Geobacter metallireducens GS-15 metabolism (BioModels MODEL2204190002), a genome-scale metabolic model of Geobacter metallireducens: 4 reactions and 8 genes.

- 2-Amino-4-hydroxy-6-(erythro-1,2,3-trihydroxypropyl)dihydropteridine triphosphate + H2O -> 6-carboxy-5,6,7,8-tetrahydropterin + Acetaldehyde + H+ + Inorganic triphosphate in the cytosol. 6-carboxy-5,6,7,8-tetrahydropterin synthase, encoded by Gmet_1657.
- 6-carboxy-5,6,7,8-tetrahydropterin + S-Adenosyl-L-methionine + 2 Flavodoxin reduced + 2 H+ -> 7-deaza-7-carboxyguanine + 5'-Deoxyadenosine + 2 flavodoxin semi oxidized + L-Methionine + Ammonium in the cytosol. 7-carboxy-7-deazaguanine synthase, encoded by (Gmet_2647 and Gmet_1658) or (Gmet_1442 and Gmet_1658) or (Gmet_1106 and Gmet_1658) or (Gmet_1815 and Gmet_1658).
- ATP + 7-deaza-7-carboxyguanine + Ammonium -> ADP + H+ + H2O + Phosphate + 7-cyano-7-carbaguanine in the cytosol. 7-cyano-7-carbaguanine synthase (EC 6.3.4.20), encoded by Gmet_3075.
- 3 H+ + 2 NADPH + 7-cyano-7-carbaguanine -> 2 NADP+ + 7-aminomethyl-7-deazaguanine in the cytosol. 7-cyano-7-deazaguanine reductase (EC 1.7.1.13), encoded by Gmet_1659.

Subsystem: Queuosine biosynthesis